Organism: Pectobacterium carotovorum subsp. carotovorum (strain PC1)

Member: Altronate oxidoreductase, gene uxaB (PC1_0530), UniProt C6DKE8, EC 1.1.1.58
  D-altronate + NAD(+) = keto-D-tagaturonate + NADH + H(+) [RHEA:17813]
  Evidence for the pathway: by sequence model
Member: Uronate isomerase, gene uxaC (PC1_0529), UniProt C6DKE7, EC 5.3.1.12
  D-glucuronate = D-fructuronate [RHEA:13049]
  aldehydo-D-galacturonate = keto-D-tagaturonate [RHEA:27702]
  Evidence for the pathway: by sequence model
Member: Mannonate dehydratase, gene uxuA (PC1_0987), UniProt C6DAZ5, EC 4.2.1.8
  D-mannonate = 2-dehydro-3-deoxy-D-gluconate + H2O [RHEA:20097]
  Cofactors: Fe(2+), Mn(2+)
  Function: Catalyzes the dehydration of D-mannonate.
  Evidence for the pathway: by sequence model

Pathway: pentose and glucuronate interconversion (carbohydrate metabolism) in Pectobacterium carotovorum subsp. carotovorum (strain PC1).
